Pathway figure: Proteomic analysis of metabolic pathways supports chloroplast–mitochondria cross‐talk in a Cu‐limited diatom
Paper: Proteomic analysis of metabolic pathways supports chloroplast–mitochondria cross‐talk in a Cu‐limited diatom. Anna A. Hippmann, et al. Plant Direct. 2022 Jan;6(1):e376. PMC8777261, F4
Possible Homo sapiens genes, matched automatically to the figure's text: GPI, GAPDH, PC, EDA

Caption: Relative expression of proteins involved in glycolysis in the three compartments (chloroplast, mitochondrion, cytosol), including Entner–Dourdoroff pathway. Boxes indicate proteins with their abbreviated name and known Thalassiosira pseudonana (Tp) and Thalassiosira oceanica (To) homologs. Colors and shading as in Figure . Metabolites: 1,3‐ bisPG, 1,3‐bisphosphateglycerate; 2K3D‐PG, 2‐keto‐3‐deoxyphosphogluconate; 2PG, 2‐phosphoglycerate; 3PG, 3‐phosphoglycerate; 6PG, 6‐phosphogluconate; DHAP, dihydroxyacetone phosphate; Fru‐1,6‐bis‐P, fructose 1,6‐bisphosphate; Fru‐6P, fructose 6‐phosphate; GAP, glyceraldehyde 3‐phosphate; Glu 6‐P, glucose 6‐phosphate; HCO3−, bicarbonate; OAA, oxaloacetate; PEP, phosphoenolpyruvate. Other abbreviations in Table
